Organism: Homo sapiens
Source: CORUM
Cell line: HeLa cells
Purification: cosedimentation through density gradient
Reference: PMID 25599396

Subunits (5):
- AQR (aquarius intron-binding spliceosomal factor): RNA helicase aquarius
- ISY1 (ISY1 spliceosome associated protein): Pre-mRNA-splicing factor ISY1 homolog
- PPIE (peptidylprolyl isomerase E): Peptidyl-prolyl cis-trans isomerase E
- XAB2 (XPA binding protein 2): Pre-mRNA-splicing factor SYF1
- ZNF830 (zinc finger protein 830): Zinc finger protein 830

Complex: PPIE-AQR-XAB2-ISY1-ZNF830 complex
Nearly all Aquarius in HeLa nuclear extract was present in a pentameric complex, henceforth designated the intron-binding complex (IBC).
Synonyms: Intron-binding complex; IBC
Functions: mRNA splicing, via spliceosome
